# FOLATE_POLYGLUTAMYLATION_I

Organism: Arabidopsis thaliana
Source: PlantGSEA

folate polyglutamylation I

Genes (15):
- AT2G38660 (Amino acid dehydrogenase family protein)
- AT3G12290 (Amino acid dehydrogenase family protein)
- AT4G00600 (Amino acid dehydrogenase family protein)
- DFB (DHFS-FPGS homolog B)
- DFC (DHFS-FPGS homolog C)
- DFD (DHFS-FPGS homolog D)
- EDA36 (Pyridoxal phosphate (PLP)-dependent transferases superfamily protein)
- EMB3127 (Amino acid dehydrogenase family protein)
- SHM1 (serine transhydroxymethyltransferase 1)
- SHM2 (serine hydroxymethyltransferase 2)
- SHM3 (serine hydroxymethyltransferase 3)
- SHM4 (serine hydroxymethyltransferase 4)
- SHM6 (serine hydroxymethyltransferase 6)
- SHM7 (serine hydroxymethyltransferase 7)
- THFS (10-formyltetrahydrofolate synthetase)

Collection: other
